Lycopene catabolism

Organism: Oryza sativa
Source: Plant Reactome R-OSA-9609352; GO: lycopene catabolic process (GO:1901176)

CCD1 has broad substrate specificity. It cleaves numerous cyclic and linear all-trans-carotenoids at the C9–C10 and C9'–C10' double bonds. OsCCD1 has three cleavage sites at C9–C10, C7–C8 and C5–C6 double bonds of linear and monocyclic carotenoids (Ilg et al., 2009).
PMID: 19120446, 20670614, 18285342, 12829782

Parent pathway: Secondary metabolism

Steps (the source gives no order):

(1) 4,8,13-trimethylhexadeca-heptaenedial biosynthesis from lycopene
Inputs: trans-lycopene + O2
Outputs: pseudoionone + 4,8,13-trimethylhexadeca-heptaenedial
Compartment: plastid stroma
Catalysed by: CCD1 (Os12g0640600) [cytosol], carotenoid dioxygenase activity
Where:
  trans-lycopene = lycopene

(2) 4,9,13-trimethyltetradeca-2,4,6,8,10,12-hexaene-1,14-dial biosynthesis from lycopene
Inputs: trans-lycopene + O2
Outputs: pseudoionone + 4,9,13-trimethyltetradeca-2,4,6,8,10,12-hexaene-1,14-dial
Compartment: plastid stroma
Catalysed by: CCD1 (Os12g0640600) [cytosol], carotenoid dioxygenase activity

(3) 4,9-dimethyldodeca-2,4,6,8,10-pentaene-1,12-dial biosynthesis from lycopene
Inputs: trans-lycopene + O2
Outputs: pseudoionone + 4,9-dimethyldodeca-2,4,6,8,10-pentaene-1,12-dial
Compartment: plastid stroma
Catalysed by: CCD1 (Os12g0640600) [cytosol], carotenoid dioxygenase activity
Where:
  4,9-dimethyldodeca-2,4,6,8,10-pentaene-1,12-dial = 4,9-dimethyldodeca-2,4,6,8,10-pentaenedial

(4) Bixin aldehyde biosynthesis from lycopene
Inputs: trans-lycopene + O2
Outputs: bixin aldehyde + sulcatone
Compartment: plastid stroma
Where:
  bixin aldehyde = bixin dialdehyde

Participating genes (1): Os12g0640600